Compound: Ginkgolide C
KEGG compound C07603
Also called: BN 52022

## Properties
- Formula: C20H24O11
- Exact mass: 440.1319
- Mol weight: 440.398

## Classification
- Lipids > PR  Prenol lipids > PR01 Isoprenoids > PR0104 C20 isoprenoids (diterpenes) > PR010454 Ginkgolides and Bilobalides
- Phytochemical compounds > Terpenoids > Diterpenoids (C20) > Ginkgolides

## Cross-references
- CAS: 15291-76-6
- PubChem: 9805
- ChEBI: 182407 5357
- LIPIDMAPS: LMPR0104540003
- KNApSAcK: C00035831
- 3DMET: B05252
- NIKKAJI: J39.136K
